Organism: Staphylococcus aureus (strain JH9)

Member: Probable tRNA sulfurtransferase, gene thiI (SaurJH9_1771), UniProt A5ITN8, EC 2.8.1.4
  [ThiI sulfur-carrier protein]-S-sulfanyl-L-cysteine + a uridine in tRNA + 2 reduced [2Fe-2S]-[ferredoxin] + ATP + H(+) = [ThiI sulfur-carrier protein]-L-cysteine + a 4-thiouridine in tRNA + 2 oxidized [2Fe-2S]-[ferredoxin] + AMP + diphosphate [RHEA:24176]
  [ThiS sulfur-carrier protein]-C-terminal Gly-Gly-AMP + S-sulfanyl-L-cysteinyl-[cysteine desulfurase] + AH2 = [ThiS sulfur-carrier protein]-C-terminal-Gly-aminoethanethioate + L-cysteinyl-[cysteine desulfurase] + A + AMP + 2 H(+) [RHEA:43340]
  Location: Cytoplasm
  Evidence for the pathway: by sequence model

Sub-pathway: 4-methyl-5-(2-phosphoethyl)-thiazole from 5-(2-hydroxyethyl)-4-methylthiazole
Step 1 of 1: Hydroxyethylthiazole kinase, gene thiM (SaurJH9_2129), UniProt A5IUN8, EC 2.7.1.50
  5-(2-hydroxyethyl)-4-methylthiazole + ATP = 4-methyl-5-(2-phosphooxyethyl)-thiazole + ADP + H(+) [RHEA:24212]
  Cofactors: Mg(2+)
  Function: Catalyzes the phosphorylation of the hydroxyl group of 4-methyl-5-beta-hydroxyethylthiazole (THZ).
  Evidence for the pathway: by sequence model

Sub-pathway: thiamine phosphate from 4-amino-2-methyl-5-diphosphomethylpyrimidine and 4-methyl-5-(2-phosphoethyl)-thiazole
Step 1 of 1: Thiamine-phosphate synthase, gene thiE (SaurJH9_2128), UniProt A5IUN7, EC 2.5.1.3
  2-[(2R,5Z)-2-carboxy-4-methylthiazol-5(2H)-ylidene]ethyl phosphate + 4-amino-2-methyl-5-(diphosphooxymethyl)pyrimidine + 2 H(+) = thiamine phosphate + CO2 + diphosphate [RHEA:47844]
  2-(2-carboxy-4-methylthiazol-5-yl)ethyl phosphate + 4-amino-2-methyl-5-(diphosphooxymethyl)pyrimidine + 2 H(+) = thiamine phosphate + CO2 + diphosphate [RHEA:47848]
  4-methyl-5-(2-phosphooxyethyl)-thiazole + 4-amino-2-methyl-5-(diphosphooxymethyl)pyrimidine + H(+) = thiamine phosphate + diphosphate [RHEA:22328]
  Cofactors: Mg(2+)
  Function: Condenses 4-methyl-5-(beta-hydroxyethyl)thiazole monophosphate (THZ-P) and 2-methyl-4-amino-5-hydroxymethyl pyrimidine pyrophosphate (HMP-PP) to form thiamine monophosphate (TMP).
  Evidence for the pathway: by sequence model

Pathway: thiamine diphosphate biosynthesis (cofactor biosynthesis) in Staphylococcus aureus (strain JH9).
